Organism: Bacillus subtilis 168
Source: SubtiWiki

Genes in order:
1. ispC (BSU_16550): 1-deoxy-D-xylulose-5-phosphate reductoisomerase
2. rasP (BSU_16560): intramembrane protease
3. proS (BSU_16570): prolyl-tRNA synthetase
4. polC (BSU_16580): DNA polymerase III (alpha subunit)

Operon: ispC to polC operon
